# ZNF782
Organism: Homo sapiens
Identifier: Q6ZMW2
Protein name: Zinc finger protein 782

Regulation collected from pathway and interaction resources:
1. AR (Androgen receptor) regulates transcription of ZNF782 [HTRIdb; PMID 20610535]
2. Transcription factors without a cited paper, each regulates transcription of ZNF782: STAT1 [HOCOMOCO, JASPAR, KEGG, PAZAR, DoRothEA confidence A]

Intercellular roles and location: intracellular